MNXR170886: reaction in the MetaNetX namespace

Reaction: GMP + glyoxal = N(2)-(1-hydroxy-2-oxoethyl)-GMP
Mass and charge balanced.
Compounds:
- GMP (MNXM1101285; chebi:58115), C10H12N5O8P, charge -2, SMILES NC1=NC2=C(N=CN2[C@@H]2O[C@H](COP(=O)([O-])[O-])[C@@H](O)[C@H]2O)C(=O)N1
- glyoxal (MNXM11726; chebi:34779), C2H2O2, charge 0, SMILES O=CC=O
- N(2)-(1-hydroxy-2-oxoethyl)-GMP (MNXM746502; chebi:141576), C12H14N5O10P, charge -2, SMILES O=CC(O)NC1=NC2=C(N=CN2[C@@H]2O[C@H](COP(=O)([O-])[O-])[C@@H](O)[C@H]2O)C(=O)N1

The same reaction in each source database:
- Rhea 57240: glyoxal + GMP = N(2)-(1-hydroxy-2-oxoethyl)-GMP
